Organism: Escherichia coli K-12 MG1655
EC: 5.4.99.23
Location: Cytoplasmic
General function: Translation, ribosomal structure and biogenesis
Specific function: Responsible for synthesis of pseudouridine from uracil at positions 1911, 1915 and 1917 in 23S ribosomal RNA

Reactions
23S rRNA uridine(1911)/uridine(1915)/uridine(1917) => 23S rRNA pseudouridine(1911)/pseudouridine(1915)/pseudouridine(1917)

Gene Ontology
Function: binding; catalytic activity; intramolecular transferase activity; isomerase activity; nucleic acid binding; pseudouridine synthase activity; RNA binding
Process: cellular macromolecule metabolic process; macromolecule metabolic process; metabolic process; pseudouridine synthesis; RNA metabolic process; RNA modification

References
PMID 9278503, PMID 11453071, PMID 16738553, PMID 1906060, PMID 9814761, PMID 11087118, PMID 9205837

Protein: Ribosomal large subunit pseudouridine synthase D (rluD, b2594, UniProt P33643); also called rRNA pseudouridylate synthase D, rRNA-uridine isomerase D